Organism: Homo sapiens

Regulation collected from pathway and interaction resources:
1. CALM1 (Calmodulin-1) acts on [this gene product] [CellTalkDB, Fantom5, HPRD, iTALK; PMID 18715999, 11953448]
2. CALM2 (Calmodulin-2) acts on [this gene product] [CellTalkDB, Fantom5, HPRD, iTALK; PMID 9242710, 11953448]
3. CALM3 (Calmodulin-3) acts on [this gene product] [CellTalkDB, Fantom5, HPRD, iTALK; PMID 21508217, 11953448]
4. GLS2+SLC17A6 complex acts on [this gene product] [CellChatDB, CellPhoneDB; PMID 14612154, 24155668]
5. GLS2+SLC17A7 complex acts on [this gene product] [CellChatDB, CellPhoneDB; PMID 14612154, 24155668]
6. GLS2+SLC17A8 complex acts on [this gene product] [CellChatDB, CellPhoneDB; PMID 14612154, 24155668]
7. GLS2+SLC1A1 complex acts on [this gene product] [CellChatDB, CellPhoneDB; PMID 14612154, 24155668]
8. GLS2+SLC1A2 complex acts on [this gene product] [CellChatDB, CellPhoneDB; PMID 14612154, 24155668]
9. GLS2+SLC1A3 complex acts on [this gene product] [CellChatDB, CellPhoneDB; PMID 14612154, 24155668]
10. GLS2+SLC1A6 complex acts on [this gene product] [CellChatDB, CellPhoneDB; PMID 14612154, 24155668]
11. GLS2+SLC1A7 complex acts on [this gene product] [CellChatDB, CellPhoneDB; PMID 14612154, 24155668]
12. GLS+SLC17A6 complex acts on [this gene product] [CellChatDB, CellPhoneDB; PMID 14612154, 24155668]
13. GLS+SLC17A7 complex acts on [this gene product] [CellChatDB, CellPhoneDB; PMID 14612154, 24155668]
14. GLS+SLC17A8 complex acts on [this gene product] [CellChatDB, CellPhoneDB; PMID 14612154, 24155668]
15. GLS+SLC1A1 complex acts on [this gene product] [CellChatDB, CellPhoneDB; PMID 14612154, 24155668]
16. GLS+SLC1A2 complex acts on [this gene product] [CellChatDB, CellPhoneDB; PMID 14612154, 24155668]
17. GLS+SLC1A3 complex acts on [this gene product] [CellChatDB, CellPhoneDB; PMID 14612154, 24155668]
18. GLS+SLC1A6 complex acts on [this gene product] [CellChatDB, CellPhoneDB; PMID 14612154, 24155668]
19. GLS+SLC1A7 complex acts on [this gene product] [CellChatDB, CellPhoneDB; PMID 14612154, 24155668]
20. PRKCA (Protein kinase C alpha type) activates [this gene product] [HPRD, PhosphoPoint, PhosphoSite, SIGNOR, iPTMnet; PMID 15894802, 9242710]
21. EFNB2 (Ephrin-B2) acts on [this gene product] [CellTalkDB, Cellinker, EMBRACE, Fantom5, HPRD, Ramilowski2015, STRING, connectomeDB2020, iTALK; PMID 15745950]
22. FLNA (Filamin-A) acts on [this gene product] [Cellinker, HPRD; PMID 11943148]
23. PRKCB (Protein kinase C beta type) activates [this gene product] [HPRD, PhosphoPoint, PhosphoSite, SIGNOR, iPTMnet; PMID 15894802]
24. PRKCD (Protein kinase C delta type) activates [this gene product] [HPRD, PhosphoPoint, SIGNOR, iPTMnet; PMID 15894802]
25. PRKCE (Protein kinase C epsilon type) activates [this gene product] [HPRD, PhosphoPoint, SIGNOR, iPTMnet; PMID 15894802]
26. PRKCG (Protein kinase C gamma type) activates [this gene product] [HPRD, PhosphoPoint, SIGNOR, iPTMnet; PMID 15894802]
27. PRKCQ (Protein kinase C theta type) activates [this gene product] [HPRD, PhosphoPoint, SIGNOR, iPTMnet; PMID 15894802]
28. PRKCZ (Protein kinase C zeta type) activates [this gene product] [HPRD, PhosphoPoint, SIGNOR, iPTMnet; PMID 15894802]
29. AR (Androgen receptor) regulates transcription of [this gene product] [HTRIdb; PMID 20610535]
30. hsa-miR-128a targets the mRNA of [this gene product] [miRTarBase; PMID 32958647]
31. hsa-miR-129 targets the mRNA of [this gene product] [miRTarBase; PMID 32552820]
32. 33032 acts on [this gene product] [Guide2Pharma; PMID 10443583]
33. Phosphorylation at Ser840 by PRKCB [HPRD, KEA, SIGNOR; PMID 15894802]; PRKCZ [HPRD, KEA, SIGNOR; PMID 15894802]; PRKCQ [HPRD, KEA, SIGNOR; PMID 15894802]; PRKCE [HPRD, KEA, SIGNOR; PMID 15894802]; PRKCD [HPRD, KEA, SIGNOR; PMID 15894802]; PRKCG [HPRD, KEA, SIGNOR; PMID 15894802]; PRKCA [HPRD, KEA, SIGNOR; PMID 15894802]
34. Phosphorylation at Thr841 by PRKCA [HPRD, KEA, SIGNOR; PMID 9242710, 15894802]; PRKCB [SIGNOR; PMID 15894802]; PRKCZ [SIGNOR; PMID 15894802]; PRKCQ [SIGNOR; PMID 15894802]; PRKCE [SIGNOR; PMID 15894802]; PRKCD [SIGNOR; PMID 15894802]; PRKCG [SIGNOR; PMID 15894802]
35. Binding partners, no direction known: [this gene product] [HINT, HPRD; PMID 30675062, 34469715, 38632403, 11850456]

Intercellular roles and location: adhesion, cell adhesion, cell surface, cell surface ligand, extracellular, intracellular, plasma membrane, plasma membrane transmembrane, receptor, transmembrane

Target: GRM5
Identifier: P41594
Protein name: Metabotropic glutamate receptor 5